A compound

Properties
  Formula: C16H22O3
  Exact mass: 262.1569
  Mol weight: 262.34

Reactions
  Geranylhydroquinone + [Reduced NADPH---hemoprotein reductase] + Oxygen <=> this compound + [Oxidized NADPH---hemoprotein reductase] + H2O (R09042, EC 1.14.14.174, 1.14.13.116)
  this compound <=> Deoxyshikonin (R09043)

Pathways
  Ubiquinone and other terpenoid-quinone biosynthesis (map00130)
  Biosynthesis of secondary metabolites (map01110)

Name of this compound: 3''-Hydroxy-geranylhydroquinone
KEGG compound C18132
Also called: 3''-Hydroxygeranylhydroquinone

Cross-references
  PubChem: 96024349
  ChEBI: 61158
  J-GLOBAL: J1.266.490G
